EC 1.3.1.97: botryococcene synthase

Reaction catalysed:
- C30 botryococcene + diphosphate + NADP(+) = presqualene diphosphate + NADPH + H(+)
Comments:
- Isolated from the green alga Botryococcus braunii BOT22.
- Acts in the reverse direction.
- Involved in the production of botryococcenes, which are triterpenoid hydrocarbons of isoprenoid origin produced in large amount by this alga.
Class: Oxidoreductases (EC 1.-.-.-) > Acting on the CH-CH group of donors (EC 1.3.-.-) > With NAD(+) or NADP(+) as acceptor (EC 1.3.1.-)
Rhea reactions: C30 botryococcene + diphosphate + NADP(+) = presqualene diphosphate + NADPH + H(+) (RHEA:34571)

Swiss-Prot proteins (1 in 1 organisms):
- Botryococcus braunii (Green alga): SSL-3 (G0Y288)
